# isopentenyladenosine,NADPH---hemoprotein reductase:oxygen oxidoreductase (trans-zeatin-riboside-forming)
KEGG reaction R08066

Equation
Isopentenyl adenosine + [Reduced NADPH---hemoprotein reductase] + Oxygen <=> trans-Zeatin riboside + [Oxidized NADPH---hemoprotein reductase] + H2O

Compounds
- H2O (C00001, H2O)
- Oxygen (C00007, O2)
- [Reduced NADPH---hemoprotein reductase] (C03024)
- [Oxidized NADPH---hemoprotein reductase] (C03161)
- Isopentenyl adenosine (C16427, C15H21N5O4)
- trans-Zeatin riboside (C16431, C15H21N5O5)

Substrate-product pairs
- Isopentenyl adenosine / trans-Zeatin riboside (RC01137)

Pathways
- Zeatin biosynthesis (map00908)
- Biosynthesis of secondary metabolites (map01110)

Comment
- P-450 monooxygenase
